isostevic acid
Mus musculus, Comparative Toxicogenomics Database, MeSH C572286

Interactions in context:
- isostevic acid metabolite inhibits the reaction [Lipopolysaccharides results in increased expression of PTGS2 mRNA] (PMID 22226038)
- isostevic acid metabolite inhibits the reaction [Lipopolysaccharides results in increased expression of TNF mRNA] (PMID 22226038)
